MNXR202646: reaction in the MetaNetX namespace

Reaction: CMP (MNXM1103302) + an alpha-Neu5Ac-(2->8)-alpha-Neu5Ac-(2->3)-beta-D-Gal-(1->4)-beta-D-GlcNAc derivative (MNXM1561293) = CMP-N-acetyl-beta-neuraminate (MNXM1103953) + an N-acetyl-alpha-neuraminyl-(2->3)-beta-D-galactosyl-(1->4)-N-acetyl-beta-D-glucosaminyl derivative (MNXM737204)
Not balanced or not checked.

The same reaction in each source database:
- Rhea 77387: an N-acetyl-alpha-neuraminyl-(2->3)-beta-D-galactosyl-(1->4)-N-acetyl-beta-D-glucosaminyl derivative + CMP-N-acetyl-beta-neuraminate = an alpha-Neu5Ac-(2->8)-alpha-Neu5Ac-(2->3)-beta-D-Gal-(1->4)-beta-D-GlcNAc derivative + CMP + H(+)
